EC 3.5.4.4: adenosine deaminase

Reaction catalysed:
- adenosine + H2O + H(+) = inosine + NH4(+)
- 2'-deoxyadenosine + H2O + H(+) = 2'-deoxyinosine + NH4(+)
Other names: adenosine aminohydrolase
Class: Hydrolases (EC 3.-.-.-) > Acting on carbon-nitrogen bonds, other than peptide bonds (EC 3.5.-.-) > In cyclic amidines (EC 3.5.4.-)
Rhea reactions: adenosine + H2O + H(+) = inosine + NH4(+) (RHEA:24408); 2'-deoxyadenosine + H2O + H(+) = 2'-deoxyinosine + NH4(+) (RHEA:28190)
Cofactors recorded on its proteins: Zn(2+) (174), Cu(2+) (1)
Pathways recorded on its proteins:
- Amino-acid biosynthesis; S-adenosyl-L-methionine biosynthesis (18)
- Purine metabolism; purine nucleoside salvage (6)
- Cell wall biogenesis; peptidoglycan biosynthesis (2)

Swiss-Prot proteins (174 in 165 organisms):
- Aedes albopictus (Asian tiger mosquito) (Stegomyia albopicta): Q5MIX2
- Aliivibrio fischeri (strain ATCC 700601 / ES114) (Vibrio fischeri): add (Q5E8Q8)
- Aliivibrio fischeri (strain MJ11) (Vibrio fischeri): add (B5FFC4)
- Aplysia californica (California sea hare): P15287
- Bos taurus (Bovine): ADA (P56658)
- Clostridium acetobutylicum (strain ATCC 824 / DSM 792 / JCM 1419 / IAM 19013 / LMG 5710 / NBRC 13948 / NRRL B-527 / VKM B-1787 / 2291 / W): add (Q97EV1)
- Clostridium botulinum (strain 657 / Type Ba4): add (C3L357)
- Clostridium botulinum (strain ATCC 19397 / Type A): add (A7FSN7)
- Clostridium botulinum (strain Hall / ATCC 3502 / NCTC 13319 / Type A): add (A5I0I2)
- Clostridium botulinum (strain Kyoto / Type A2): add (C1FVJ1)
- Clostridium botulinum (strain Langeland / NCTC 10281 / Type F): add (A7GC28)
- Clostridium botulinum (strain Loch Maree / Type A3): add (B1KY93)
- Clostridium botulinum (strain Okra / Type B1): add (B1IHX4)
- Clostridium kluyveri (strain ATCC 8527 / DSM 555 / NBRC 12016 / NCIMB 10680 / K1): add (A5N6F5)
- Clostridium kluyveri (strain NBRC 12016): add (B9DZX5)
- Clostridium perfringens (strain 13 / Type A): add (Q8XHH8)
- Clostridium perfringens (strain ATCC 13124 / DSM 756 / JCM 1290 / NCIMB 6125 / NCTC 8237 / Type A): add (Q0TME7)
- Clostridium perfringens (strain SM101 / Type A): add (Q0SQ45)
- Danio rerio (Zebrafish) (Brachydanio rerio): ada2a (P58781), ada (Q6DG22)
- Dictyostelium discoideum (Social amoeba): ADA2 (Q553U5), ada (Q54KF3)
- Edwardsiella ictaluri (strain 93-146): add (C5BDE0)
- Enterobacter sp. (strain 638): add (A4W9X4)
- Enterococcus faecalis (strain ATCC 700802 / V583): add (Q839J4)
- Erwinia tasmaniensis (strain DSM 17950 / CFBP 7177 / CIP 109463 / NCPPB 4357 / Et1/99): add (B2VK11)
- Escherichia coli (strain 55989 / EAEC): add (B7L5H5)
- Escherichia coli (strain ATCC 8739 / DSM 1576 / NBRC 3972 / NCIMB 8545 / WDCM 00012 / Crooks): add (B1IQD2)
- Escherichia coli (strain K12 / DH10B): add (B1XF88)
- Escherichia coli (strain K12 / MC4100 / BW2952): add (C4ZY85)
- Escherichia coli (strain K12): add (P22333), pgeF (P33644)
- Escherichia coli (strain SE11): add (B6IB57)
- Escherichia coli (strain SMS-3-5 / SECEC): add (B1LER3)
- Escherichia coli (strain UTI89 / UPEC): add (Q1RBH5)
- Escherichia coli O127:H6 (strain E2348/69 / EPEC): add (B7URW2)
- Escherichia coli O139:H28 (strain E24377A / ETEC): add (A7ZM83)
- Escherichia coli O157:H7: add (Q8X661)
- Escherichia coli O157:H7 (strain EC4115 / EHEC): add (B5Z457)
- Escherichia coli O17:K52:H18 (strain UMN026 / ExPEC): add (B7NB76)
- Escherichia coli O1:K1 / APEC: add (A1ABG8)
- Escherichia coli O45:K1 (strain S88 / ExPEC): add (B7M9X6)
- Escherichia coli O6:H1 (strain CFT073 / ATCC 700928 / UPEC): add (Q8FH99)
- Escherichia coli O6:K15:H31 (strain 536 / UPEC): add (Q0THK5)
- Escherichia coli O7:K1 (strain IAI39 / ExPEC): add (B7NU11)
- Escherichia coli O8 (strain IAI1): add (B7M0H9)
- Escherichia coli O81 (strain ED1a): add (B7MVA0)
- Escherichia coli O9:H4 (strain HS): add (A8A0G5)
- Gallus gallus (Chicken): ADA2 (P84520), ADA (Q5ZKP6)
- Geobacillus stearothermophilus (strain DSM 13240 / CIP 106956 / 10): pgeF (P84138)
- Haemophilus ducreyi (strain 35000HP / ATCC 700724): add (Q7VNV1)
- Helicobacter pylori (strain ATCC 700392 / 26695) (Campylobacter pylori): HP_0267 (O25046)
- Homo sapiens (Human): ADA2 (Q9NZK5), ADA (P00813), LACC1 (Q8IV20)
- Klebsiella pneumoniae subsp. pneumoniae (strain ATCC 700721 / MGH 78578): add (A6T9W8)
- Klebsiella variicola (strain 342) (Klebsiella pneumoniae): add (B5XWQ7)
- Lacticaseibacillus casei (strain BL23) (Lactobacillus casei): add (B3W9T6)
- Lacticaseibacillus paracasei (strain ATCC 334 / BCRC 17002 / CCUG 31169 / CIP 107868 / KCTC 3260 / NRRL B-441) (Lactobacillus paracasei): add (Q036B8)
- Lactococcus lactis subsp. lactis (strain IL1403) (Streptococcus lactis): add (Q9CIR9)
- Lutzomyia longipalpis (Sand fly): ADA (Q9NC65)
- Methanobrevibacter smithii (strain ATCC 35061 / DSM 861 / OCM 144 / PS): dadD (A5UMN6)
- Methanocaldococcus jannaschii (strain ATCC 43067 / DSM 2661 / JAL-1 / JCM 10045 / NBRC 100440) (Methanococcus jannaschii): dadD (Q58936)
- Methanococcoides burtonii (strain DSM 6242 / NBRC 107633 / OCM 468 / ACE-M): dadD (Q12WS1)
- Methanococcus aeolicus (strain ATCC BAA-1280 / DSM 17508 / OCM 812 / Nankai-3): dadD (A6UUG9)
- Methanococcus maripaludis (strain C5 / ATCC BAA-1333): dadD (A4FW32)
- Methanococcus maripaludis (strain C6 / ATCC BAA-1332): dadD (A9A9H3)
- Methanococcus maripaludis (strain C7 / ATCC BAA-1331): dadD (A6VH76)
- Methanococcus maripaludis (strain DSM 14266 / JCM 13030 / NBRC 101832 / S2 / LL): dadD (Q6LX61)
- Methanococcus vannielii (strain ATCC 35089 / DSM 1224 / JCM 13029 / OCM 148 / SB): dadD (A6UQD4)
- Methanopyrus kandleri (strain AV19 / DSM 6324 / JCM 9639 / NBRC 100938): dadD (Q8TYD4)
- Methanoregula boonei (strain DSM 21154 / JCM 14090 / 6A8): dadD (A7I6C5)
- Methanosarcina acetivorans (strain ATCC 35395 / DSM 2834 / JCM 12185 / C2A): dadD (Q8TRA4)
- Methanosarcina barkeri (strain Fusaro / DSM 804): dadD (Q466Q9)
- Methanosarcina mazei (strain ATCC BAA-159 / DSM 3647 / Goe1 / Go1 / JCM 11833 / OCM 88) (Methanosarcina frisia): dadD (Q8PUQ3)
- Methanosphaera stadtmanae (strain ATCC 43021 / DSM 3091 / JCM 11832 / MCB-3): dadD (Q2NHL6)
- Methanospirillum hungatei JF-1 (strain ATCC 27890 / DSM 864 / NBRC 100397 / JF-1): dadD (Q2FRU6)
- Methanothermobacter thermautotrophicus (strain ATCC 29096 / DSM 1053 / JCM 10044 / NBRC 100330 / Delta H) (Methanobacterium thermoautotrophicum): dadD (O27549)
- Methanothrix thermoacetophila (strain DSM 6194 / JCM 14653 / NBRC 101360 / PT) (Methanosaeta thermophila): dadD (A0B7V2)
- Mus musculus (Mouse): Ada (P03958), Lacc1 (Q8BZT9)
- Mycobacterium avium (strain 104): add (A0QKJ4)
- Mycobacterium bovis (strain ATCC BAA-935 / AF2122/97): add (P63908)
- Mycobacterium bovis (strain BCG / Pasteur 1173P2): add (A1KP00)
- Mycobacterium leprae (strain Br4923): add (B8ZUW8)
- Mycobacterium leprae (strain TN): add (Q9CCL9)
- Mycobacterium marinum (strain ATCC BAA-535 / M): add (B2HDU8)
- Mycobacterium sp. (strain JLS): add (A3PVY4)
- Mycobacterium sp. (strain KMS): add (A1UCA4)
- Mycobacterium sp. (strain MCS): add (Q1BCN9)
- Mycobacterium tuberculosis (strain ATCC 25177 / H37Ra): add (A5U7Y8)
- Mycobacterium tuberculosis (strain ATCC 25618 / H37Rv): add (P63907)
- Mycobacterium ulcerans (strain Agy99): add (A0PNJ1)
- Mycobacteroides abscessus (strain ATCC 19977 / DSM 44196 / CCUG 20993 / CIP 104536 / JCM 13569 / NCTC 13031 / TMC 1543 / L948) (Mycobacterium abscessus): add (B1MFZ9)
- Mycolicibacterium gilvum (strain PYR-GCK) (Mycobacterium gilvum (strain PYR-GCK)): add (A4TEW1)
- Mycolicibacterium paratuberculosis (strain ATCC BAA-968 / K-10) (Mycobacterium paratuberculosis): add (Q73UD0)
- Mycolicibacterium vanbaalenii (strain DSM 7251 / JCM 13017 / BCRC 16820 / KCTC 9966 / NRRL B-24157 / PYR-1) (Mycobacterium vanbaalenii): add (A1T5H1)
- Pectobacterium atrosepticum (strain SCRI 1043 / ATCC BAA-672) (Erwinia carotovora subsp. atroseptica): add (Q6D4X4)
- Pectobacterium carotovorum subsp. carotovorum (strain PC1): add (C6DH28)
- Phlebotomus duboscqi (Sandfly): M73 (Q06K61)
- Photorhabdus laumondii subsp. laumondii (strain DSM 15139 / CIP 105565 / TT01) (Photorhabdus luminescens subsp. laumondii): add (Q7N4H5)
- Plasmodium berghei (strain Anka): ADA (A0A509ALD0)
- Plasmodium cynomolgi (strain B): ADA (K6UCV4)
- Plasmodium falciparum (isolate 3D7): ADA (Q8IJA9)
- Plasmodium gallinaceum: ADA (A0A0K1SC59)
- Plasmodium knowlesi: ADA (A0A1Y3DYH2)
- Plasmodium vivax (strain Salvador I): ADA (A5KE01)
- Pongo abelii (Sumatran orangutan) (Pongo pygmaeus abelii): ADA2 (Q5RC46)
- Proteus mirabilis (strain HI4320): add (B4EVZ1)
- Pseudoalteromonas translucida (strain TAC 125): add (Q3IF68)
- Rattus norvegicus (Rat): Ada (Q920P6)
- Salmonella agona (strain SL483): add (B5F6I4)
- Salmonella dublin (strain CT_02021853): add (B5FIE1)
- Salmonella enteritidis PT4 (strain P125109): add (B5QUG0)
- Salmonella gallinarum (strain 287/91 / NCTC 13346): add (B5RAJ6)
- Salmonella heidelberg (strain SL476): add (B4THP5)
- Salmonella newport (strain SL254): add (B4T5A0)
- Salmonella paratyphi C (strain RKS4594): add (C0Q502)
- Salmonella schwarzengrund (strain CVM19633): add (B4TVC7)
- Salmonella typhi: add (Q8Z6R2)
- Salmonella typhimurium (strain LT2 / SGSC1412 / ATCC 700720): add (Q8ZPL9)
- Serratia proteamaculans (strain 568): add (A8GE12)
- Shewanella amazonensis (strain ATCC BAA-1098 / SB2B): add (A1S1P1)
- Shewanella baltica (strain OS155 / ATCC BAA-1091): add (A3CYL9)
- Shewanella baltica (strain OS185): add (A6WUH7)
- Shewanella baltica (strain OS195): add (A9KWZ3)
- Shewanella baltica (strain OS223): add (B8EDT7)
- Shewanella denitrificans (strain OS217 / ATCC BAA-1090 / DSM 15013): add (Q12I24)
- Shewanella frigidimarina (strain NCIMB 400): add (Q08A11)
- Shewanella halifaxensis (strain HAW-EB4): add (B0TT81)
- Shewanella loihica (strain ATCC BAA-1088 / PV-4): add (A3QJD9)
- Shewanella oneidensis (strain ATCC 700550 / JCM 31522 / CIP 106686 / LMG 19005 / NCIMB 14063 / MR-1): add (Q8E8D4)
- Shewanella pealeana (strain ATCC 700345 / ANG-SQ1): add (A8H819)
- Shewanella piezotolerans (strain WP3 / JCM 13877): add (B8CV32)
- Shewanella putrefaciens (strain CN-32 / ATCC BAA-453): add (A4YCD7)
- Shewanella sp. (strain ANA-3): add (A0L2R5)
- Shewanella sp. (strain MR-4): add (Q0HD92)
- Shewanella sp. (strain MR-7): add (Q0HPH4)
- Shewanella sp. (strain W3-18-1): add (A1RDZ6)
- Shewanella woodyi (strain ATCC 51908 / MS32): add (B1KHA6)
- Shigella boydii serotype 18 (strain CDC 3083-94 / BS512): add (B2U2C1)
- Shigella boydii serotype 4 (strain Sb227): add (Q320Y0)
- Shigella dysenteriae serotype 1 (strain Sd197): add (Q32FF0)
- Shigella flexneri: add (Q83RC0)
- Shigella flexneri serotype 5b (strain 8401): add (Q0T4F4)
- Shigella sonnei (strain Ss046): add (Q3Z1X8)
- Streptococcus agalactiae serotype III (strain NEM316): add (P63909)
- Streptococcus agalactiae serotype Ia (strain ATCC 27591 / A909 / CDC SS700): add (Q3K2D4)
- Streptococcus agalactiae serotype V (strain ATCC BAA-611 / 2603 V/R): add (P63910)
- Streptococcus equi subsp. equi (strain 4047): add (C0M691)
- Streptococcus equi subsp. zooepidemicus (strain H70): add (C0MHB1)
- Streptococcus equi subsp. zooepidemicus (strain MGCS10565): add (B4U295)
- Streptococcus mutans serotype c (strain ATCC 700610 / UA159): add (Q8DTN8)
- Streptococcus thermophilus (strain ATCC BAA-250 / LMG 18311): add (Q5M4W6)
- Streptococcus thermophilus (strain ATCC BAA-491 / LMD-9): add (Q03L81)
- Streptomyces coelicolor (strain ATCC BAA-471 / A3(2) / M145): add1 (Q9AK25), add2 (Q9X7T2)
- Sus scrofa (Pig): ADA2 (P58780)
- Vibrio atlanticus (strain LGP32) (Vibrio splendidus (strain Mel32)): add (B7VQ44)
- Vibrio cholerae serotype O1 (strain ATCC 39315 / El Tor Inaba N16961): add (Q9KNI7)
- Vibrio cholerae serotype O1 (strain ATCC 39541 / Classical Ogawa 395 / O395): add (A5F4Q2)
- Vibrio cholerae serotype O1 (strain M66-2): add (C3LSH8)
- Vibrio parahaemolyticus serotype O3:K6 (strain RIMD 2210633): add (Q87TF3)
- Vibrio vulnificus (strain CMCP6): add (Q8D6Q8)
- Vibrio vulnificus (strain YJ016): add (Q7MDL6)
- Xenopus laevis (African clawed frog): ada2 (Q2VQV9), ada (Q6GP70)
- Xenopus tropicalis (Western clawed frog) (Silurana tropicalis): ada (Q63ZU0)
- Yersinia enterocolitica serotype O:8 / biotype 1B (strain NCTC 13174 / 8081): add (A1JML4)
- Yersinia pseudotuberculosis serotype I (strain IP32953): add (Q66AF0)
- Yersinia pseudotuberculosis serotype IB (strain PB1/+): add (B2K4L5)
- Yersinia pseudotuberculosis serotype O:1b (strain IP 31758): add (A7FHX5)
- Yersinia pseudotuberculosis serotype O:3 (strain YPIII): add (B1JKL9)
